Pathway figure: Erythropoietin (Epo) binds to the Epo receptor (EpoR) to activate erythroid-specific gene transcription (EpoR, globins, glycophorin A (GPA), and miR-144/451) by GATA-1, resulting in hemoglobin (Hb) production
Paper: Sphingolipid-mediated inflammatory signaling leading to autophagy inhibition converts erythropoiesis to myelopoiesis in human hematopoietic stem/progenitor cells. Marion Orsini, et al. Cell Death Differ. 2019 Sep;26(9):1796-1812. PMC6748125, Fig. 6
Possible Homo sapiens genes, matched automatically to the figure's text: EPO, EPOR, SPHK1, MTOR, ULK1, ATG5, ATG13, ATG12

Caption: Erythropoietin (Epo) binds to the Epo receptor (EpoR) to activate erythroid-specific gene transcription (EpoR, globins, glycophorin A (GPA), and miR-144/451) by GATA-1, resulting in hemoglobin (Hb) production. Epo-induced erythropoiesis is concomitant with autophagy flux induction. TNFα binds its receptor TNFR to activate neutral sphingomyelinase (nSMase) catalyzing ceramide (Cer) production. Ceramides inhibit erythroid gene expression and induce GATA-2, PU.1, CD11b, and miR-155, -146a, and -223 expression. TNFα inhibits SphK1 leading to a ceramide/S1P unbalanced reaction. S1P has a positive effect on Hb production and erythroid marker expression. TNFα and ceramides inhibit autophagy. TNFα phosphorylates mTOR (P-mTOR) via the PI3K/AKT pathway, while ceramide activates mTOR through a different mechanism. P-mTOR leads to ULK1 inhibition and the subsequent Atg13 dephosphorylation. TNFα and ceramides inhibit Beclin-1 (BCN1) expression, the formation of the Atg5-Atg12 complex, GFP-LC3 punctae, and autophagosomes, and induce p62/SQSTM1 accumulation. Together, the effects triggered by the TNFα/neutral SMase/ceramide pathway at the molecular level lead to autophagy and erythropoiesis inhibition and myelopoiesis induction
